Automatic matches of the figure's words to Homo sapiens gene names (unchecked): CENPF, PRMT1, PDE7A, SLC46A1, CYCSP51, NRG1, SLC48A1, EIF2AK1, CYP2B6, ALAS1, NR1D1, LOC344967, BACH1, BRIP1, NFE2, NR1D2

Caption: The signaling and structural functions of heme in human cells. Human cells can synthesize heme de novo in mitochondria (the first and rate-limiting enzyme is ALAS, 5-aminolevulinate synthase) or import heme via heme transporters, such as HRG1 and HCP1. Inside cells, heme serves as a prosthetic group in numerous enzymes and proteins that transport, store, or use oxygen, such as mitochondrial cytochromes and cytochrome P450. Additionally, heme directly regulates the activity of diverse cellular signaling and regulatory molecules, such as Bach1, Rev-ERBα, and Rev-ERBβ (transcriptional regulators), as well as DGCR8 (an essential miRNA processing factor) in the nucleus. Heme also regulates HRI (the heme-regulated inhibitor kinase controlling protein synthesis) and the Ras-ERK signaling pathway in the cytoplasm. Furthermore, heme regulates the activity of the NMDA receptor, the SloBK potassium channel, and the ENaCs sodium channel on the cell membrane
Paper: A holistic view of cancer bioenergetics: mitochondrial function and respiration play fundamental roles in the development and progression of diverse tumors. Md Maksudul Alam, et al. Clin Transl Med. 2016;5:3. PMC4728164, F4
Pathway figure: The signaling and structural functions of heme in human cells
